A biosynthetic gene cluster
Organism: Streptomyces globisporus subsp. globisporus (NCBI taxon 66858)
Biosynthetic class: ribosomal, RiPP
Locus: NZ_JNZK01000003.1, positions 134923-155574
Annotation: completeness unknown, quality questionable.

Genes, in cluster order
IF53_RS0104130 (WP_030578055.1; 241 aa, + strand): trypsin-like serine protease. EC 3.4.21.-
nshR (IF53_RS0104135, WP_030578058.1; 267 aa, - strand): NshR/TsnR family 23S rRNA methyltransferase
IF53_RS0104140 (WP_030578062.1; 399 aa, - strand): cytochrome P450. predicted role: biosynthetic, additional; domains p450
IF53_RS0104145 (WP_030578065.1; 210 aa, - strand): class I SAM-dependent methyltransferase. predicted role: biosynthetic, additional; EC 2.1.-.-
IF53_RS0104150 (WP_199814150.1; 390 aa, + strand): YcaO-like family protein. predicted role: biosynthetic; domains YcaO, TIGR03604
IF53_RS0104155 (WP_030578072.1; 201 aa, + strand): hypothetical protein
IF53_RS0104160 (WP_030578075.1; 537 aa, + strand): tpaE
IF53_RS0104165 (WP_030578078.1; 232 aa, + strand): tpaF
IF53_RS01000000134015 (WP_032764973.1; 582 aa, + strand): hypothetical protein. predicted role: biosynthetic, additional; domains Thiopeptide_F_RRE
IF53_RS0104175 (WP_234313350.1; 632 aa, + strand): YcaO-like family protein. predicted role: biosynthetic; domains YcaO, TIGR03604
IF53_RS0104180 (WP_234313351.1; 860 aa, + strand): lantibiotic dehydratase. predicted role: biosynthetic; domains Lant_dehydr_N
IF53_RS0104185 (WP_078651954.1; 320 aa, + strand): lantibiotic dehydratase C-terminal domain-containing protein. predicted role: biosynthetic; domains Lant_dehydr_C
IF53_RS1000000135460 (WP_078651955.1; 51 aa, + strand): thiocillin/thiostrepton family thiazolyl peptide. predicted role: biosynthetic; domains thiostrepton
IF53_RS1000000135465 (WP_078651956.1; 50 aa, + strand): thiocillin/thiostrepton family thiazolyl peptide. predicted role: biosynthetic; domains thiostrepton
IF53_RS0104200 (WP_030578091.1; 366 aa, + strand): hypothetical protein
IF53_RS0104205 (WP_030578095.1; 654 aa, + strand): RiPP maturation radical SAM C-methyltransferase. predicted role: biosynthetic, additional; domains TIGR03975
IF53_RS0104210 (WP_234313352.1; 224 aa, + strand): DUF5825 family protein
IF53_RS0104215 (WP_030578101.1; 112 aa, + strand): hypothetical protein. predicted role: biosynthetic; domains thio_amide

References: doi:10.1016/j.tetlet.2017.12.056

This cluster makes radamycin, globimycin (MIBiG BGC0001753).

Compounds
radamycin: C48H47N15O11S3, 1105.2742 Da; SMILES CC(C)C1NC(=O)C2=CSC(=N2)C2=C(N=C(C=C2)C(=O)NC(=C)C(=O)NC(=C)C(N)=O)C2=C(C)OC(=N2)C(=C)NC(=O)C(=C)NC(=O)C2=CSC(=N2)C(C)NC(=O)C2=CSC(=N2)C(C)NC(=O)C2=C(C)OC(CNC1=O)=N2; database ids npatlas:NPA09696
globimycin